# N-(5'-Phospho-D-1'-ribulosylformimino)-5-amino-1-(5''-phospho-D-ribosyl)-4-imidazolecarboxamide + Ammonia <=> 1-(5'-Phosphoribosyl)-5-amino-4-imidazolecarboxamide + D-erythro-1-(Imidazol-4-yl)glycerol 3-phosphate + H2O
KEGG reaction R12152

[Equation]
N-(5'-Phospho-D-1'-ribulosylformimino)-5-amino-1-(5''-phospho-D-ribosyl)-4-imidazolecarboxamide + Ammonia <=> 1-(5'-Phosphoribosyl)-5-amino-4-imidazolecarboxamide + D-erythro-1-(Imidazol-4-yl)glycerol 3-phosphate + H2O

[Compounds]
- H2O (C00001, H2O)
- Ammonia (C00014, NH3)
- D-erythro-1-(Imidazol-4-yl)glycerol 3-phosphate (C04666, C6H11N2O6P)
- 1-(5'-Phosphoribosyl)-5-amino-4-imidazolecarboxamide (C04677, C9H15N4O8P)
- N-(5'-Phospho-D-1'-ribulosylformimino)-5-amino-1-(5''-phospho-D-ribosyl)-4-imidazolecarboxamide (C04916, C15H25N5O15P2)

[Substrate-product pairs]
- 1-(5'-Phosphoribosyl)-5-amino-4-imidazolecarboxamide / N-(5'-Phospho-D-1'-ribulosylformimino)-5-amino-1-(5''-phospho-D-ribosyl)-4-imidazolecarboxamide (RC01190)
- D-erythro-1-(Imidazol-4-yl)glycerol 3-phosphate / N-(5'-Phospho-D-1'-ribulosylformimino)-5-amino-1-(5''-phospho-D-ribosyl)-4-imidazolecarboxamide (RC01943)

[Enzymes]
- imidazole glycerol-phosphate synthase (EC 4.3.2.10)

[Comment]
- the second step of two-step reaction (see R04558, R00256+R12152)
